A drug group

Class:
- Antineoplastic
- DG01918  Tyrosine kinase inhibitor
- Anti-inflammatory
- DG01985  Disease modifying anti-rheumatic drug (DMARD)
- DG02020  JAK inhibitor

The drug group described above: Gusacitinib
KEGG drug group DG03080

Members:
- D11676  Gusacitinib (USAN/INN)
- D11677  Gusacitinib hydrochloride (USAN)
